MNXR116262: [RNA-polymerase]-subunit kinase

Reaction: [a DNA-directed RNA-polymerase] (MNXM17364) + ATP (MNXM3) = Phospho-[DNA-directed RNA polymerase] (MNXM20458) + ADP (MNXM40333)
Not balanced or not checked.
Compounds:
- [a DNA-directed RNA-polymerase] (MNXM17364; metacycM:DNA-directed-RNA-polymerases)
- ATP (MNXM3; chebi:30616), C10H12N5O13P3, charge -4, SMILES NC1=NC=NC2=C1N=CN2[C@@H]1O[C@H](COP(=O)([O-])OP(=O)([O-])OP(=O)([O-])[O-])[C@@H](O)[C@H]1O
- Phospho-[DNA-directed RNA polymerase] (MNXM20458; keggC:C04395)
- ADP (MNXM40333; chebi:456216), C10H12N5O10P2, charge -3, SMILES NC1=NC=NC2=C1N=CN2[C@@H]1O[C@H](COP(=O)([O-])OP(=O)([O-])[O-])[C@@H](O)[C@H]1O
EC numbers: 2.7.11.23 ([RNA-polymerase]-subunit kinase)

The same reaction in each source database:
- MetaCyc RNA-POLYMERASE-SUBUNIT-KINASE-RXN: ATP + [a DNA-directed RNA-polymerase] => ADP + phospho-[DNA-directed RNA-polymerase]
- ModelSEED rxn20791 ([RNA-polymerase]-subunit kinase; ATP:[DNA-directed RNA polymerase] phosphotransferase; CTD kinase; RNA-POLYMERASE-SUBUNIT-KINASE-RXN.c; STK9): ATP + DNA-directed-RNA-polymerases = ADP + Phospho-DNA-directed-RNA-polymerases
